Tetrahydrofolate biosynthesis in Streptomyces coelicolor (strain ATCC BAA-471 / A3(2) / M145)

Class: Cofactor biosynthesis

Sub-pathway: 2-amino-4-hydroxy-6-hydroxymethyl-7,8-dihydropteridine diphosphate from 7,8-dihydroneopterin triphosphate
Step 3 of 4: Dihydroneopterin aldolase, gene folB (SCO3400), UniProt Q9X8I0, EC 4.1.2.25
  7,8-dihydroneopterin = 6-hydroxymethyl-7,8-dihydropterin + glycolaldehyde [RHEA:10540]
